A lipid-related gene of Rattus norvegicus (LIPID MAPS Proteome Database).

EC Number: 5.3.3.8
Catalytic Activity: (3Z)-dodec-3-enoyl-CoA = (2E)-dodec-2-enoyl- CoA.
Function: Able to isomerize both 3-cis and 3-trans double bonds into the 2-trans form in a range of enoyl-CoA species. Has a preference for 3-trans substrates
Similarity: Contains 1 ACB (acyl-CoA-binding) domain
Similarity: In the C-terminal section; belongs to the enoyl-CoA hydratase/isomerase family
Subcellular Location: Peroxisome matrix . Mitochondrion .
Tissue Specificity: Liver (at protein level)
KEGG pathways: Fatty acid degradation; Peroxisome
GO function: dodecenoyl-CoA delta-isomerase activity (IEA); fatty-acyl-CoA binding (IEA); intramolecular oxidoreductase activity, transposing C=C bonds (IDA)
GO process: fatty acid beta-oxidation (IDA)
GO component: mitochondrion (IDA); peroxisome (IDA)
Domains: Acyl-CoA-binding protein, ACBP; Acyl-CoA-binding protein, ACBP, conserved site; ClpP/crotonase-like domain; Crotonase_core_superfam; FERM/acyl-CoA-binding protein, 3-helical bundle

Together, these records describe Eci2, enoyl-CoA delta isomerase 2 (Rattus norvegicus).